Lipoprotein biosynthesis (signal peptide cleavage) in Streptococcus mutans serotype c (strain ATCC 700610 / UA159)

Class: Protein modification

Member: Lipoprotein signal peptidase, gene lspA (SMU_853), UniProt Q8DUQ0, EC 3.4.23.36
  Release of signal peptides from bacterial membrane prolipoproteins. Hydrolyzes -Xaa-Yaa-Zaa-|-(S,diacylglyceryl)Cys-, in which Xaa is hydrophobic (preferably Leu), and Yaa (Ala or Ser) and Zaa (Gly or Ala) have small, neutral side chains.
  Location: Cell membrane; Multi-pass membrane protein
  Function: This protein specifically catalyzes the removal of signal peptides from prolipoproteins.
  Evidence for the pathway: by sequence model
